MNXR111135: 6-hydroxypseudooxynicotinemonooxygenase

Reaction: Reduced acceptor (MNXM1102419) + 2,6-dihydroxypseudooxynicotine (MNXM1368965) = 6-hydroxypseudooxynicotine (MNXM1412) + Acceptor (MNXM8975) + H2O (WATER)
Not balanced or not checked.
EC numbers: 1.5.99.14 (6-hydroxypseudooxynicotine dehydrogenase)

The same reaction in each source database:
- KEGG R07514 (6-hydroxypseudooxynicotinemonooxygenase): 6-Hydroxypseudooxynicotine + Acceptor + H2O <=> 2,6-Dihydroxypseudooxynicotine + Reduced acceptor
